Text mining of the figure suggests these Homo sapiens genes: C5, CXCR4, TLR4, GSK3B
Text mining of the figure suggests these Mus musculus genes: Cxcr4, Tlr4, Gsk3b

Caption: Porphyromonas gingivalis interacts with Toll-like receptor (TLR)-2 (specifically with the CD14–TLR2–TLR1 complex) and TLR4. The latter receptor is blocked by the bacterium’s atypical lipopolysaccharide (TLR4 antagonist) and thus cannot induce protective responses. The TLR2 response is proactively modified through crosstalk with other receptors that are regulated by P. gingivalis. P. gingivalis controls C5a receptor (C5aR) by virtue of Arg-specific cysteine proteinases, which attack C5 and release biologically active C5a. C5a stimulates intracellular Ca2+signalling which synergistically enhances the otherwise weak cAMP responses induced by TLR2 activation alone. Maximal cAMP induction requires the participation of CXC-chemokine receptor 4 (CXCR4), which is activated directly by the pathogen’s fimbriae and coassociates with both TLR2 and C5aR in lipid rafts. The ensuing activation of the cAMP-dependent protein kinase A (PKA) inactivates glycogen synthase kinase-3β (GSK3β) and impairs the inducible nitric oxide synthase (iNOS)-dependent killing of the pathogen in macrophages. An additional pathway induced downstream of TLR2 is an inside-out signalling pathway, mediated by RAC1, phosphatidylinositol-3 kinase (PI3K) and cytohesin 1 (CYT1), which transactivates complement receptor-3 (CR3). Activated CR3 binds P. gingivalis and induces extracellular signal-regulated kinase-1 (ERK1)/ERK2 signalling, which in turn selectively downregulates IL-12 p35 and p40 mRNA expression through suppression of interferon regulatory factor 1 (IRF1). This inhibitory ERK1/ERK2 pathway is also activated downstream of the C5aR. Inhibition of bioactive IL-12, and secondarily IFNγ, leads to impaired immune clearance of P. gingivalis.
Paper: Microbial manipulation of receptor crosstalk in innate immunity. George Hajishengallis, et al. Nat Rev Immunol. ;11(3):187-200. PMC3077082, F3
Pathway figure: Microbial manipulation of receptor crosstalk in innate immunity
